ACOT6 (Homo sapiens): relations recorded in Comparative Toxicogenomics Database
This database curates links between chemicals and genes. Its gene-to-gene pairs are inferred by rule, often only because both genes are linked to the same chemical, so the cited papers may not show a direct effect.

ACOT6 has its expression controlled by EGF [PMID 24758408]; PIK3CA [PMID 20453058].
ACOT6 is affected by 17beta-estradiol [PMID 24758408]; Arsenic [PMID 25304211]; CGP 52608 [PMID 28238834]; GW 4064 [PMID 30611723]; benzo[a]pyrene [PMID 27901495]; bisphenol A [PMID 25181051, 30816183, 31601247, 31715268, 32528016]; farnesol [PMID 30611723]; malathion [PMID 37047231]; oleic acid [PMID 30611723].
ACOT6 is in a complex with RORA.